KRTAP13-1 (Homo sapiens): relations recorded in Comparative Toxicogenomics Database

KRTAP13-1 is affected by benzo[a]pyrene [PMID 27901495]; bis(2-ethylhexyl) phthalate [PMID 31163220].